Amino sugar and nucleotide sugar metabolism - Dolosigranulum pigrum in Dolosigranulum pigrum
Subsystem of iDPM21RW: Model of Dolosigranulum pigrum 83VPs KB5 (BioModels MODEL2012220003), a genome-scale metabolic model of Dolosigranulum pigrum. It holds 21 reactions and 21 genes.

reaction | equation | compartment | EC | gene rule | PMID
N-acetylglucosamine kinase | N-Acetyl-D-glucosamine + ATP -> N-Acetyl-D-glucosamine 6-phosphate + ADP + H+ | cytosol | 2.7.1.59 | - | -
N-acetylglucosamine-6-phosphate deacetylase | N-Acetyl-D-glucosamine 6-phosphate + H2O -> Acetate + D-Glucosamine 6-phosphate | cytosol | 3.5.1.25 | WP_143333661.1 | -
Glucosamine-6-phosphate deaminase | D-Glucosamine 6-phosphate + H2O -> D-Fructose 6-phosphate + Ammonium | cytosol | 3.5.99.6 | WP_077863227.1 or WP_143333660.1 | -
Mannose-6-phosphate isomerase | D-Mannose 6-phosphate <-> D-Fructose 6-phosphate | cytosol | 5.3.1.8 | WP_143333032.1 | -
Phosphoglucosamine mutase | D-Glucosamine 1-phosphate <-> D-Glucosamine 6-phosphate | cytosol | 5.4.2.10 | WP_004636952.1 | -
N-acetylmannosamine 6-phosphate epimerase | N-Acetyl-D-mannosamine 6-phosphate <-> N-Acetyl-D-glucosamine 6-phosphate | cytosol | 5.1.3.9 | WP_004635583.1 | -
N-acetylmuramate 6-phosphate hydrolase | N-acetylmuramate 6-phosphate + H2O -> N-Acetyl-D-glucosamine 6-phosphate + D-Lactate | cytosol | 4.2.1.126 | - | -
Galactokinase | ATP + D-Galactose <-> ADP + Alpha-D-Galactose 1-phosphate + H+ | cytosol | 2.7.1.6 | WP_143333871.1 | -
Galactose 1 phosphate uridylyltransferase | Alpha-D-Galactose 1-phosphate + H+ + UTP <-> Diphosphate + UDPgalactose | cytosol | 2.7.7.64, 2.7.7.10 | WP_112788032.1 | -
UDPglucose 4-epimerase | UDPglucose <-> UDPgalactose | cytosol | 5.1.3.2 | WP_143333352.1 or WP_143333358.1 or WP_143333506.1 | -
UDPglucose--hexose-1-phosphate uridylyltransferase | Alpha-D-Galactose 1-phosphate + UDPglucose <-> D-Glucose 1-phosphate + UDPgalactose | cytosol | 2.7.7.12 | - | -
Glucose-1-phosphate adenylyltransferase | ATP + D-Glucose 1-phosphate + H+ -> ADPglucose + Diphosphate | cytosol | 2.7.7.27 | WP_077862440.1 or WP_143333459.1 | -
Hexokinase (D-mannose:ATP) | ATP + D-Mannose -> ADP + H+ + D-Mannose 6-phosphate | cytosol | 2.7.1.1, 2.7.1.7 | - | -
Phosphomannomutase | D-Mannose 1-phosphate <-> D-Mannose 6-phosphate | cytosol | 5.4.2.8 | WP_143333311.1 | -
UDP-N-acetyl-D-glucosamine 2-epimerase (Hydrolysis) | H2O + UDP-N-acetyl-D-glucosamine -> N-Acetyl-D-mannosamine + H+ + UDP | cytosol | 3.2.1.183, 5.1.3.7, 5.1.3.14 | WP_143333355.1 | -
N-Acetylneuraminate pyruvate-lyase | N-Acetyl-D-mannosamine + H2O + Phosphoenolpyruvate -> N-Acetylneuraminate + Phosphate | cytosol | 2.5.1.56 | - | -
N-Acetylneuraminate lyase | N-Acetylneuraminate -> N-Acetyl-D-mannosamine + Pyruvate | cytosol | 4.1.3.3 | WP_077862939.1 | -
N-acetyl-D-mannosamine kinase | N-Acetyl-D-mannosamine + ATP -> N-Acetyl-D-mannosamine 6-phosphate + ADP + H+ | cytosol | 2.7.1.60 | WP_004636518.1 | -
UDP-N-acetylglucosamine 1-carboxyvinyltransferase | Phosphoenolpyruvate + UDP-N-acetyl-D-glucosamine -> Phosphate + UDP-N-acetyl-3-O-(1-carboxyvinyl)-D-glucosamine | cytosol | 2.5.1.7 | WP_004634703.1 or WP_143333681.1 | -
UDP-N-acetylenolpyruvoylglucosamine reductase | H+ + NADPH + UDP-N-acetyl-3-O-(1-carboxyvinyl)-D-glucosamine -> NADP+ + UDP-N-acetylmuramate | cytosol | 1.3.1.98 | WP_143333904.1 | -
UDPglucose 6-dehydrogenase | H2O + 2 NAD+ + UDPglucose -> 3 H+ + 2 NADH + UDP-D-glucuronate | cytosol | 1.1.1.22 | WP_143333357.1 | -